Kinetic measurements of one enzymatic reaction
Homo sapiens: With NAD(+) or NADP(+) as acceptor (EC 1.1.1), AKR1C4 (P17516). Source: Human cytosolic hydroxysteroid dehydrogenases of the aldo-keto reductase superfamily catalyze reduction of conjugated steroids: Implications for phase I and phase II steroid hormone metabolism (PMID 19218247).
  - forward direction; rate law Michaelis-Menten; recombinant; pH 7; Km(5alpha-Dihydrotestosterone-17beta-sulfate) 0 to 2e-07 M, concentration(5alpha-Dihydrotestosterone-17beta-sulfate) 1e-07 to 5e-05 M, kcat/Km(5alpha-Dihydrotestosterone-17beta-sulfate) 2.5e+05 M^-1 s^-1, concentration(NADPH) 1.2e-05 to 2.5e-05 M, concentration(unknown compound) 0.0017 mg/ml, kcat 0.05117 ± 0.001167 s^-1
Homo sapiens: With NAD(+) or NADP(+) as acceptor (EC 1.1.1), AKR1C1 (Q04828). Source: Human cytosolic hydroxysteroid dehydrogenases of the aldo-keto reductase superfamily catalyze reduction of conjugated steroids: Implications for phase I and phase II steroid hormone metabolism (PMID 19218247).
  - forward direction; rate law Michaelis-Menten; recombinant; pH 7; kcat/Km(5alpha-Dihydrotestosterone-17beta-sulfate) 2333 M^-1 s^-1, Km(5alpha-Dihydrotestosterone-17beta-sulfate) 5.2e-06 ± 8e-07 M, concentration(NADPH) 1.2e-05 to 2.5e-05 M, concentration(5alpha-Dihydrotestosterone-17beta-sulfate) 1e-07 to 5e-05 M, kcat 0.0125 ± 0.0008333 s^-1, concentration(unknown compound) 0.0029 mg/ml

Reaction: NADPH + 5alpha-Dihydrotestosterone-17beta-sulfate <-> NADP+ + 5alpha-Androstan-3beta-hydroxy-17beta-sulfate (SABIO-RK)